Curated chemical-gene interactions, Comparative Toxicogenomics Database
Organism: Canis lupus familiaris

Effects on cell and tissue processes:
- bafilomycin A1 inhibits the reaction [the compound results in increased cytoplasmic vesicle], in Madin Darby Canine Kidney Cells (PMID 21156819)
- bafilomycin A1 inhibits the reaction [[the compound results in increased cytoplasmic vesicle] which results in increased lamellar body], in Madin Darby Canine Kidney Cells (PMID 21156819)
- bafilomycin A1 inhibits the reaction [[the compound results in increased cytoplasmic vesicle] which results in increased vesicle organization], in Madin Darby Canine Kidney Cells (PMID 21156819)
- Carbonyl Cyanide p-Trifluoromethoxyphenylhydrazone inhibits the reaction [[the compound results in increased cytoplasmic vesicle] which results in increased lamellar body], in Madin Darby Canine Kidney Cells (PMID 21156819)
- Carbonyl Cyanide p-Trifluoromethoxyphenylhydrazone inhibits the reaction [[the compound results in increased cytoplasmic vesicle] which results in increased vesicle organization], in Madin Darby Canine Kidney Cells (PMID 21156819)
- the compound results in increased cytoplasmic vesicle, in Madin Darby Canine Kidney Cells (PMID 21156819)
- [the compound results in increased cytoplasmic vesicle] which results in increased lamellar body, in Madin Darby Canine Kidney Cells (PMID 21156819)
- [the compound results in increased cytoplasmic vesicle] which results in increased vesicle organization, in Madin Darby Canine Kidney Cells (PMID 21156819)
- Sucrose promotes the reaction [the compound results in increased cytoplasmic vesicle], in Madin Darby Canine Kidney Cells (PMID 21156819)
- [the compound co-treated with bafilomycin A1] results in increased intracellular pH elevation, in Madin Darby Canine Kidney Cells, Cytoplasmic Vesicles (PMID 21156819)
- [the compound co-treated with Sucrose] results in increased intracellular pH elevation, in Madin Darby Canine Kidney Cells, Cytoplasmic Vesicles (PMID 21156819)
- the compound results in increased intracellular pH elevation, in Madin Darby Canine Kidney Cells, Cytoplasmic Vesicles (PMID 21156819)
- the compound results in increased lamellar body, in Madin Darby Canine Kidney Cells (PMID 21156819)
- [the compound co-treated with Sucrose] results in increased positive regulation of cell volume, in Madin Darby Canine Kidney Cells (PMID 21156819)
- the compound results in increased vesicle organization, in Madin Darby Canine Kidney Cells (PMID 21156819)
- [bafilomycin A1 affects xenobiotic transmembrane transport] which results in decreased import of the compound, in Madin Darby Canine Kidney Cells (PMID 21156819)
- [Carbonyl Cyanide p-Trifluoromethoxyphenylhydrazone affects xenobiotic transmembrane transport] which results in decreased import of the compound, in Madin Darby Canine Kidney Cells (PMID 21156819)
- [Sucrose affects xenobiotic transmembrane transport] which results in increased import of the compound, in Madin Darby Canine Kidney Cells (PMID 21156819)

Compound: Chloroquine (MeSH D002738)
